Curated chemical-gene interactions, Comparative Toxicogenomics Database (part 1 of 4)
Organism: Rattus norvegicus

The compound results in increased expression of mRNA:
- Adm, Edn1, Nppa, Nppb, Ramp2, Ramp3 (PMID 16040721)
- Acta2, Il6, Tnf (PMID 37718616)
- Ednra, Tbxa2r (PMID 34102242)
- Rela, Tp53 (PMID 39577800)

The compound results in increased expression of protein:
- Casp9, Il1b, Spn, Tnf, Tp53 (PMID 32172062)
- Ache, Maoa (PMID 32428650)
- Agtr1b, Cybb (PMID 32479886)
- Il6 (PMID 37718616)

The compound results in decreased activity of protein:
- Gpx1, Idh1, Mdh2, Sdha, Sod1 (PMID 38029875)
- Cat, Ogdh (PMID 37718616)

The compound results in increased activity of protein:
- Ace, Ache, Ada, Bche, Maoa, Pde5a (PMID 32172062)

The compound results in decreased expression of mRNA:
- Bcl2 (PMID 39577800)
- Ednrb (PMID 34102242)
- Mcl1 (PMID 36260529)

The compound results in decreased expression of protein:
- Nos3, Star (PMID 32479886)

The compound results in decreased expression of mRNA alternative form:
- Setd2 (PMID 36260529)

Interactions in context:
- bisphenol A promotes the reaction [the compound results in increased activity of ACE protein] (PMID 32172062, 34797181, 38029875)
- naringin inhibits the reaction [bisphenol A promotes the reaction [the compound results in increased activity of ACE protein]] (PMID 32172062)
- naringin inhibits the reaction [[the compound co-treated with bisphenol A] results in increased activity of ACE protein] (PMID 32810514)
- naringin inhibits the reaction [the compound promotes the reaction [bisphenol A results in increased activity of ACE protein]] (PMID 32172062)
- naringin inhibits the reaction [the compound results in increased activity of ACE protein] (PMID 32172062, 32810514)
- [the compound co-treated with bisphenol A] results in increased activity of ACE protein (PMID 32810514)
- the compound promotes the reaction [bisphenol A results in increased activity of ACE protein] (PMID 32172062)
- bisphenol A promotes the reaction [the compound results in increased expression of ACHE protein] (PMID 32428650)
- [bisphenol F co-treated with bisphenol S co-treated with bisphenol B] promotes the reaction [the compound results in increased activity of ACHE protein] (PMID 39577800)
- naringin inhibits the reaction [[the compound co-treated with bisphenol A] results in increased activity of ACHE protein] (PMID 32172062, 32810514)
- naringin inhibits the reaction [[the compound co-treated with bisphenol A] results in increased expression of ACHE protein] (PMID 32428650)
- naringin inhibits the reaction [the compound results in increased activity of ACHE protein] (PMID 32172062, 32810514)
- naringin inhibits the reaction [the compound results in increased expression of ACHE protein] (PMID 32428650)
- [the compound co-treated with bisphenol A co-treated with naringin] results in increased expression of ACHE protein (PMID 32428650)
- [the compound co-treated with bisphenol A] results in increased activity of ACHE protein (PMID 32172062, 32810514)
- [the compound co-treated with bisphenol A] results in increased expression of ACHE protein (PMID 32428650)
- [the compound co-treated with naringin] results in increased expression of ACHE protein (PMID 32428650)
- the compound promotes the reaction [bisphenol A results in increased expression of ACHE protein] (PMID 32428650)
- the compound promotes the reaction [[bisphenol F co-treated with bisphenol S co-treated with bisphenol B] results in increased activity of ACHE protein] (PMID 39577800)
- thymoquinone inhibits the reaction [[bisphenol F co-treated with bisphenol S co-treated with bisphenol B] promotes the reaction [the compound results in increased activity of ACHE protein]] (PMID 39577800)
- thymoquinone inhibits the reaction [the compound promotes the reaction [[bisphenol F co-treated with bisphenol S co-treated with bisphenol B] results in increased activity of ACHE protein]] (PMID 39577800)
- thymoquinone inhibits the reaction [the compound results in increased activity of ACHE protein] (PMID 39577800)
- bisphenol A promotes the reaction [the compound results in increased expression of ACTA2 mRNA] (PMID 37718616)
- [bisphenol F co-treated with bisphenol S co-treated with bisphenol B co-treated with the compound] results in increased activity of ADA protein (PMID 39577800)
- [bisphenol F co-treated with bisphenol S co-treated with bisphenol B] promotes the reaction [the compound results in increased activity of ADA protein] (PMID 39577800)
- naringin inhibits the reaction [[the compound co-treated with bisphenol A] results in increased activity of ADA protein] (PMID 32172062, 32428650, 32810514)
- naringin inhibits the reaction [the compound results in increased activity of ADA protein] (PMID 32172062, 32428650, 32810514)
- [the compound co-treated with bisphenol A] results in increased activity of ADA protein (PMID 32172062, 32428650, 32810514)
- thymoquinone inhibits the reaction [[bisphenol F co-treated with bisphenol S co-treated with bisphenol B co-treated with the compound] results in increased activity of ADA protein] (PMID 39577800)
- thymoquinone inhibits the reaction [[bisphenol F co-treated with bisphenol S co-treated with bisphenol B] promotes the reaction [the compound results in increased activity of ADA protein]] (PMID 39577800)
- thymoquinone inhibits the reaction [the compound results in increased activity of ADA protein] (PMID 39577800)
- Sildenafil Citrate inhibits the reaction [the compound results in increased expression of AGTR1B protein] (PMID 32479886)
- tangeretin inhibits the reaction [the compound results in increased expression of AGTR1B protein] (PMID 32479886)
- [bisphenol A co-treated with the compound] results in increased activity of BCHE protein (PMID 32172062)
- naringin inhibits the reaction [[bisphenol A co-treated with the compound] results in increased activity of BCHE protein] (PMID 32172062)
- naringin inhibits the reaction [the compound results in increased activity of BCHE protein] (PMID 32172062)
- [bisphenol B co-treated with bisphenol F co-treated with bisphenol S co-treated with the compound] results in decreased expression of BCL2 mRNA (PMID 39577800)
- thymoquinone inhibits the reaction [[bisphenol B co-treated with bisphenol F co-treated with bisphenol S co-treated with the compound] results in decreased expression of BCL2 mRNA] (PMID 39577800)
- thymoquinone inhibits the reaction [the compound results in decreased expression of BCL2 mRNA] (PMID 39577800)
- bisphenol A promotes the reaction [the compound results in increased expression of CASP9 protein] (PMID 32428650)
- naringin inhibits the reaction [[the compound co-treated with bisphenol A] results in increased expression of CASP9 protein] (PMID 32172062, 32428650, 32810514)
- naringin inhibits the reaction [the compound results in increased expression of CASP9 protein] (PMID 32172062, 32428650, 32810514)
- [the compound co-treated with bisphenol A co-treated with naringin] results in decreased expression of CASP9 protein (PMID 32428650)
- [the compound co-treated with bisphenol A] results in increased expression of CASP9 protein (PMID 32172062, 32428650, 32810514)
- the compound inhibits the reaction [bisphenol A results in increased expression of CASP9 protein] (PMID 32428650)
- bisphenol A promotes the reaction [the compound results in decreased activity of CAT protein] (PMID 37718616, 38029875)
- bisphenol A promotes the reaction [the compound results in increased activity of CAT protein] (PMID 37718616)
- alpha-Linolenic Acid inhibits the reaction [[Cholesterol, Dietary co-treated with the compound] results in increased expression of CCL2 protein] (PMID 29423081)
- alpha-Linolenic Acid inhibits the reaction [Particulate Matter promotes the reaction [[Cholesterol, Dietary co-treated with the compound] results in increased expression of CCL2 mRNA]] (PMID 29423081)
- alpha-Linolenic Acid inhibits the reaction [Particulate Matter promotes the reaction [[Cholesterol, Dietary co-treated with the compound] results in increased expression of CCL2 protein]] (PMID 29423081)
- [Cholesterol, Dietary co-treated with the compound] results in increased expression of CCL2 mRNA (PMID 29423081)
- [Cholesterol, Dietary co-treated with the compound] results in increased expression of CCL2 protein (PMID 29423081)
- Particulate Matter inhibits the reaction [alpha-Linolenic Acid inhibits the reaction [[Cholesterol, Dietary co-treated with the compound] results in increased expression of CCL2 protein]] (PMID 29423081)
- Particulate Matter promotes the reaction [[Cholesterol, Dietary co-treated with the compound] results in increased expression of CCL2 mRNA] (PMID 29423081)
- Particulate Matter promotes the reaction [[Cholesterol, Dietary co-treated with the compound] results in increased expression of CCL2 protein] (PMID 29423081)
- Sildenafil Citrate inhibits the reaction [the compound results in increased expression of CYBB protein] (PMID 32479886)
- tangeretin inhibits the reaction [the compound results in increased expression of CYBB protein] (PMID 32479886)
- Atrasentan inhibits the reaction [the compound results in increased expression of EDNRA mRNA] (PMID 34102242)
- Atrasentan inhibits the reaction [the compound results in decreased expression of EDNRB mRNA] (PMID 34102242)
- the compound inhibits the reaction [Quinolinic Acid results in decreased activity of FYN protein] (PMID 17265464)
- the compound promotes the reaction [cupric nitrilotriacetate results in increased activity of GPT protein] (PMID 36305384)
- bisphenol A promotes the reaction [the compound results in decreased activity of GPX1 protein] (PMID 38029875)
- bisphenol A promotes the reaction [the compound results in decreased activity of IDH1 protein] (PMID 38029875)
- alpha-Linolenic Acid inhibits the reaction [[Cholesterol, Dietary co-treated with the compound] results in increased expression of IFNG mRNA] (PMID 29423081)
- alpha-Linolenic Acid inhibits the reaction [[Cholesterol, Dietary co-treated with the compound] results in increased expression of IFNG protein] (PMID 29423081)
- alpha-Linolenic Acid inhibits the reaction [Particulate Matter promotes the reaction [[Cholesterol, Dietary co-treated with the compound] results in increased expression of IFNG mRNA]] (PMID 29423081)
- alpha-Linolenic Acid inhibits the reaction [Particulate Matter promotes the reaction [[Cholesterol, Dietary co-treated with the compound] results in increased expression of IFNG protein]] (PMID 29423081)
- [Cholesterol, Dietary co-treated with the compound] results in increased expression of IFNG mRNA (PMID 29423081)
- [Cholesterol, Dietary co-treated with the compound] results in increased expression of IFNG protein (PMID 29423081)
- Particulate Matter promotes the reaction [[Cholesterol, Dietary co-treated with the compound] results in increased expression of IFNG mRNA] (PMID 29423081)
- Particulate Matter promotes the reaction [[Cholesterol, Dietary co-treated with the compound] results in increased expression of IFNG protein] (PMID 29423081)
- bisphenol A promotes the reaction [the compound results in increased expression of IL1B protein] (PMID 32428650)
- naringin inhibits the reaction [[the compound co-treated with bisphenol A] results in increased expression of IL1B protein] (PMID 32172062, 32428650, 32810514)
- naringin inhibits the reaction [the compound results in increased expression of IL1B protein] (PMID 32172062, 32428650, 32810514)
- [the compound co-treated with bisphenol A co-treated with naringin] results in increased expression of IL1B protein (PMID 32428650)
- [the compound co-treated with bisphenol A] results in increased expression of IL1B protein (PMID 32172062, 32428650, 32810514)
- [the compound co-treated with naringin] results in increased expression of IL1B protein (PMID 32428650)
- the compound promotes the reaction [bisphenol A results in increased expression of IL1B protein] (PMID 32428650)
- alpha-Linolenic Acid inhibits the reaction [[Cholesterol, Dietary co-treated with the compound] results in increased expression of IL6 mRNA] (PMID 29423081)
- alpha-Linolenic Acid inhibits the reaction [[Cholesterol, Dietary co-treated with the compound] results in increased expression of IL6 protein] (PMID 29423081)
- alpha-Linolenic Acid inhibits the reaction [Particulate Matter promotes the reaction [[Cholesterol, Dietary co-treated with the compound] results in increased expression of IL6 mRNA]] (PMID 29423081)
- alpha-Linolenic Acid inhibits the reaction [Particulate Matter promotes the reaction [[Cholesterol, Dietary co-treated with the compound] results in increased expression of IL6 protein]] (PMID 29423081)
- bisphenol A promotes the reaction [the compound results in increased expression of IL6 mRNA] (PMID 37718616, 38029875)
- bisphenol A promotes the reaction [the compound results in increased expression of IL6 protein] (PMID 37718616, 38029875)
- [Cholesterol, Dietary co-treated with the compound] results in increased expression of IL6 mRNA (PMID 29423081)
- [Cholesterol, Dietary co-treated with the compound] results in increased expression of IL6 protein (PMID 29423081)
- Particulate Matter inhibits the reaction [alpha-Linolenic Acid inhibits the reaction [[Cholesterol, Dietary co-treated with the compound] results in increased expression of IL6 mRNA]] (PMID 29423081)
- Particulate Matter promotes the reaction [[Cholesterol, Dietary co-treated with the compound] results in increased expression of IL6 mRNA] (PMID 29423081)
- Particulate Matter promotes the reaction [[Cholesterol, Dietary co-treated with the compound] results in increased expression of IL6 protein] (PMID 29423081)
- the compound inhibits the reaction [Quinolinic Acid results in decreased activity of LYN protein] (PMID 17265464)
- bisphenol A promotes the reaction [the compound results in increased activity of MAOA protein] (PMID 32172062)
- bisphenol A promotes the reaction [the compound results in increased expression of MAOA protein] (PMID 32428650)
- [bisphenol F co-treated with bisphenol S co-treated with bisphenol B co-treated with the compound] results in increased activity of MAOA protein (PMID 39577800)
- naringin inhibits the reaction [[bisphenol A co-treated with the compound] results in increased activity of MAOA protein] (PMID 32810514)
- naringin inhibits the reaction [bisphenol A promotes the reaction [the compound results in increased activity of MAOA protein]] (PMID 32172062)
- naringin inhibits the reaction [[the compound co-treated with bisphenol A] results in increased expression of MAOA protein] (PMID 32428650)
- naringin inhibits the reaction [the compound promotes the reaction [bisphenol A results in increased activity of MAOA protein]] (PMID 32172062)
- naringin inhibits the reaction [the compound results in increased activity of MAOA protein] (PMID 32172062, 32810514)
- [the compound co-treated with bisphenol A co-treated with naringin] results in increased expression of MAOA protein (PMID 32428650)
- [the compound co-treated with bisphenol A] results in increased activity of MAOA protein (PMID 32810514)
- [the compound co-treated with bisphenol A] results in increased expression of MAOA protein (PMID 32428650)
- the compound promotes the reaction [bisphenol A results in increased activity of MAOA protein] (PMID 32172062)
- the compound promotes the reaction [bisphenol A results in increased expression of MAOA protein] (PMID 32428650)
- thymoquinone inhibits the reaction [the compound results in increased activity of MAOA protein] (PMID 39577800)
- bisphenol A promotes the reaction [the compound results in decreased activity of MDH2 protein] (PMID 38029875)
- the compound inhibits the reaction [caffeic acid inhibits the reaction [Ethanol results in increased activity of MPO protein]] (PMID 33301711)
- the compound inhibits the reaction [Arginine inhibits the reaction [Indomethacin results in increased expression of NFKBIB mRNA]] (PMID 37483153)
- alpha-Linolenic Acid inhibits the reaction [[Cholesterol, Dietary co-treated with the compound] results in increased expression of NOS2 mRNA] (PMID 29423081)
- alpha-Linolenic Acid inhibits the reaction [[Cholesterol, Dietary co-treated with the compound] results in increased expression of NOS2 protein] (PMID 29423081)
- alpha-Linolenic Acid inhibits the reaction [Particulate Matter promotes the reaction [[Cholesterol, Dietary co-treated with the compound] results in increased expression of NOS2 mRNA]] (PMID 29423081)
- alpha-Linolenic Acid inhibits the reaction [Particulate Matter promotes the reaction [[Cholesterol, Dietary co-treated with the compound] results in increased expression of NOS2 protein]] (PMID 29423081)
- [Cholesterol, Dietary co-treated with the compound] results in increased expression of NOS2 mRNA (PMID 29423081)
- [Cholesterol, Dietary co-treated with the compound] results in increased expression of NOS2 protein (PMID 29423081)
- the compound inhibits the reaction [Arginine inhibits the reaction [Indomethacin results in increased expression of NOS2 mRNA]] (PMID 37483153)
- Particulate Matter inhibits the reaction [alpha-Linolenic Acid inhibits the reaction [[Cholesterol, Dietary co-treated with the compound] results in increased expression of NOS2 mRNA]] (PMID 29423081)
- Particulate Matter inhibits the reaction [alpha-Linolenic Acid inhibits the reaction [[Cholesterol, Dietary co-treated with the compound] results in increased expression of NOS2 protein]] (PMID 29423081)
- Particulate Matter promotes the reaction [[Cholesterol, Dietary co-treated with the compound] results in increased expression of NOS2 mRNA] (PMID 29423081)
- Particulate Matter promotes the reaction [[Cholesterol, Dietary co-treated with the compound] results in increased expression of NOS2 protein] (PMID 29423081)
- Sildenafil Citrate inhibits the reaction [the compound results in decreased expression of NOS3 protein] (PMID 32479886)
- tangeretin inhibits the reaction [the compound results in decreased expression of NOS3 protein] (PMID 32479886)
- bisphenol A promotes the reaction [the compound results in decreased activity of OGDH protein] (PMID 37718616, 38029875)
- bisphenol A promotes the reaction [the compound results in increased activity of PDE5A protein] (PMID 32172062, 32428650)
- naringin inhibits the reaction [bisphenol A promotes the reaction [the compound results in increased activity of PDE5A protein]] (PMID 32172062)
- naringin inhibits the reaction [[the compound co-treated with bisphenol A] results in increased activity of PDE5A protein] (PMID 32428650, 32810514)
- naringin inhibits the reaction [the compound promotes the reaction [bisphenol A results in increased activity of PDE5A protein]] (PMID 32172062)
- naringin inhibits the reaction [the compound results in increased activity of PDE5A protein] (PMID 32172062, 32428650, 32810514)
- [the compound co-treated with bisphenol A] results in increased activity of PDE5A protein (PMID 32428650, 32810514)
- the compound promotes the reaction [bisphenol A results in increased activity of PDE5A protein] (PMID 32172062, 32428650)
- the compound inhibits the reaction [Arginine inhibits the reaction [Indomethacin results in increased expression of PTGS2 mRNA]] (PMID 37483153)
- the compound promotes the reaction [[bisphenol B co-treated with bisphenol F co-treated with bisphenol S] results in increased expression of RELA mRNA] (PMID 39577800)
- thymoquinone inhibits the reaction [the compound promotes the reaction [[bisphenol B co-treated with bisphenol F co-treated with bisphenol S] results in increased expression of RELA mRNA]] (PMID 39577800)
- thymoquinone inhibits the reaction [the compound results in increased expression of RELA mRNA] (PMID 39577800)
- bisphenol A promotes the reaction [the compound results in decreased activity of SDHA protein] (PMID 38029875)
- bisphenol A promotes the reaction [the compound results in decreased activity of SOD1 protein] (PMID 38029875)
- bisphenol A inhibits the reaction [the compound results in increased expression of SPN protein] (PMID 32428650)
- naringin inhibits the reaction [[the compound co-treated with bisphenol A] results in increased expression of SPN protein] (PMID 32172062, 32428650)
- naringin inhibits the reaction [the compound results in increased expression of SPN protein] (PMID 32172062, 32428650)
- [the compound co-treated with bisphenol A co-treated with naringin] results in decreased expression of SPN protein (PMID 32428650)
- [the compound co-treated with bisphenol A] results in increased expression of SPN protein (PMID 32172062, 32428650)
- [the compound co-treated with naringin] results in decreased expression of SPN protein (PMID 32428650)
- the compound inhibits the reaction [Quinolinic Acid results in decreased activity of SRC protein] (PMID 17265464)
- Sildenafil Citrate inhibits the reaction [the compound results in decreased expression of STAR protein] (PMID 32479886)
- tangeretin inhibits the reaction [the compound results in decreased expression of STAR protein] (PMID 32479886)
- alpha-Linolenic Acid inhibits the reaction [[Cholesterol, Dietary co-treated with the compound] results in increased expression of TNF mRNA] (PMID 29423081)
- alpha-Linolenic Acid inhibits the reaction [[Cholesterol, Dietary co-treated with the compound] results in increased expression of TNF protein] (PMID 29423081)
- alpha-Linolenic Acid inhibits the reaction [Particulate Matter promotes the reaction [[Cholesterol, Dietary co-treated with the compound] results in increased expression of TNF mRNA]] (PMID 29423081)
- alpha-Linolenic Acid inhibits the reaction [Particulate Matter promotes the reaction [[Cholesterol, Dietary co-treated with the compound] results in increased expression of TNF protein]] (PMID 29423081)
- [bisphenol A co-treated with the compound] results in increased expression of TNF protein (PMID 32810514)
- bisphenol A promotes the reaction [the compound results in increased expression of TNF mRNA] (PMID 37718616, 38029875)
- bisphenol A promotes the reaction [the compound results in increased expression of TNF protein] (PMID 37718616, 38029875)
- [Cholesterol, Dietary co-treated with the compound] results in increased expression of TNF mRNA (PMID 29423081)
- [Cholesterol, Dietary co-treated with the compound] results in increased expression of TNF protein (PMID 29423081)
- naringin inhibits the reaction [[bisphenol A co-treated with the compound] results in increased expression of TNF protein] (PMID 32810514)
- naringin inhibits the reaction [[the compound co-treated with bisphenol A] results in increased expression of TNF protein] (PMID 32172062, 32428650)
- naringin inhibits the reaction [the compound results in increased expression of TNF protein] (PMID 32172062, 32428650, 32810514)
- [the compound co-treated with bisphenol A] results in increased expression of TNF protein (PMID 32172062, 32428650)
- the compound inhibits the reaction [lipopolysaccharide, E coli O55-B5 results in increased expression of TNF protein] (PMID 30529211)
- Particulate Matter inhibits the reaction [alpha-Linolenic Acid inhibits the reaction [[Cholesterol, Dietary co-treated with the compound] results in increased expression of TNF protein]] (PMID 29423081)
- Particulate Matter promotes the reaction [[Cholesterol, Dietary co-treated with the compound] results in increased expression of TNF mRNA] (PMID 29423081)
- Particulate Matter promotes the reaction [[Cholesterol, Dietary co-treated with the compound] results in increased expression of TNF protein] (PMID 29423081)

Compound: NG-Nitroarginine Methyl Ester (MeSH D019331)
